EC 3.1.3.4: phosphatidate phosphatase (BRENDA) (part 12 of 14)
Reaction: a 1,2-diacylglycerol 3-phosphate + H2O = a 1,2-diacyl-sn-glycerol + phosphate

Storage:
- -70°C, activity in cytosolic fraction is stable for at least two months; Rattus norvegicus [Casola 1979]
- -80°C, stable for at least 1 month; Saccharomyces cerevisiae [Hosaka 1984]
- -80°C, the 45000 Da enzyme form is stable for 3 months, the 104000 Da enzyme form is degraded to a 91000 Da enzyme form and retains full activity; Saccharomyces cerevisiae [Morlock 1991]

Cloning:
- cloning of two Mg2+-independent isoenzymes, PAP-2a and PAP-2b; Homo sapiens [Kai 1997]
- co-overexpression of lipin with murine LPP-1 in Escherichia coli strain BL21(DE3) as His-tagged enzymes; Homo sapiens [Han 2006]
- coding sequence of lipin 1b subcloned downstream of the GST tag in the pEBG expression vector, transfected into 293T cells. Adenoviral constructs for HA-tagged lipin 1b; Mus musculus [Kim 2010]
- expressed as untagged proteins in HUVEC cells or in HEK-293 cells; Mus musculus [Mechtcheriakova 2007]
- expressed either as untagged proteins or as Flag- or EGFP-tagged enzymes in HUVEC cells or in HEK-293 cells; Homo sapiens [Mechtcheriakova 2007]
- expressed in Escherichia coli BL21-(DE3) cells; Tetrahymena thermophila [Pillai 2017]
- expressed in HEK293 cells as a green fluorescent fusion protein; Homo sapiens [Ishikawa 2000]
- expressed in P-388D1 cells; Homo sapiens [Grkovich 2006]
- expression analysis of lipin-1 and lipin-2, recombinant expression of lipin-2 in Hep-G2 cells using an adenoviral vector; Mus musculus [Gropler 2009]
- expression in Escherichia coli; Rhodococcus jostii, Streptomyces coelicolor [Hernandez 2015, Comba 2013]
- expression in HEK-293 cell; Homo sapiens [Kok 2014]
- expression of hemagglutinin epitope-tagged phosphatidic acid phosphohydrolase PAP-2a, PAP-2b and PAP-2c in HEK293 cells. Expression of phosphatidic acid phosphohydrolase PAP-2a, PAP-2b and PAP-2c in baculovirus-infected Sf9 insect cells. Expression of PAP-2a but not PAP-2b or PAP-2c results in high levels of cell surface PAP activity in intact insect cells; Homo sapiens [Roberts 1998]
- expression of His6-tagged EtLPP1 in HEK293 cells produces immunoreactive proteins with variable molecular sizes, suggesting the presence of multiple forms of enzyme; Eimeria tenella [Guo 2015]
- expression of isozyme DPPL1 in Spodoptera frugiperda Sf9 cells; Homo sapiens [Takeuchi 2007]
- expression of isozyme DPPL2 in Spodoptera frugiperda Sf9 cells; Homo sapiens [Takeuchi 2007]
- expression of lipin-1 in HeLa M cells; Homo sapiens [Grimsey 2008]
- expression of lipin-1, lipin-2, and lipin-3 in HEK-293 cells; Mus musculus [Donkor 2007]
- expression of lipin-2 in HeLa M cells; Mus musculus [Grimsey 2008]
- expression of lipins 1-3 in HEK-293 cells; Mus musculus [Carman 2009a]
- expression of LPP1 in Drosophila melanogaster cells S2; Mus musculus [Pyne 2004]
- expression of Myc-tagged and/or FLAG-tagged LPP1, LLP2, and LLP3 in HEK-293 cells, overview; Mus musculus [Long 2008]
- expression of PAP2a in Saos-2 cells, promoter determination and anaylsis, expression in HEK-293T cells, expression regulation anaylsis, overview; Homo sapiens [Ishida 2007]
- expression of presqualene diphosphate phosphatase in COS-7 cells, co-expression with CTP:phosphocholine cytidylyltransferase-alpha; Homo sapiens [Theofilopoulos 2008]
- expression of the gene encoding the enzyme under control of chicken beta-actin promoter in mice embryos; Mus musculus [Yue 2004]
- expression of wild-type and mutant enzymes in rat2 fibroblasts; Mus musculus [Zhang 2000]
- full-length cDNAs for human lipin-1 transferred to the pCMV/V5-DEST vector. Plasmid DNA transformed and amplified using DH5alpha bacteria, and transfection of L6 myocytes; Homo sapiens [Higashida 2008]
- full-length coding sequence of PAH1 and PAH2 cloned into the pDO105 vector at NotI/MluI sites for PAH1 and NotI/PstI sites for PAH2. Vector constructs introduced into a Saccharomyces cerevisiae DELTAdpp1DELTAlpp1DELTApah1 mutant. Transgenic pah1pah2 plants that harbor either 35S::PAH1-GFP or 35S::PAH2-GFP transgenes; Arabidopsis thaliana [Nakamura 2009]
- full-length lipin1beta cDNA amplified and cloned into the pcDNA3.1-V5/His-TOPO expression vector and pSG5-FLAG-tagged expression vector. Peroxisome proliferator-activated receptor gamma2 and lipin1 overexpressed in NIH3T3 cells; Mus musculus [Koh 2008]
- full-length of the cDNA of lipin1; Sus scrofa [Wang 2010]
- full-length triple HA-tagged lipin 2 cloned into pCDNA3 expression construct, subcloned into the Ad-track cytomegalovirus vector, and recombined into the Ad-EASY system. Full-length cDNA for lipin 3 from pSPORT-lipin 3 expression vector; Mus musculus [Han 2010]
- functional overexpression of GFP-tagged LPPs in rat2 fibroblasts, the transformed cells show reduced proliferation, overview; Homo sapiens [Morris 2006]
- gene DPP1, functional overexpression of HA-tagged enzyme in the DPP1-deficient mutant Saccharomyces cerevisiae strain DTY1 in vacuole membranes, the transcription factor Zap1p binds the DPP1 promoter and induces the expression of DGPP phosphatase; Saccharomyces cerevisiae [Han 2004]
- gene laza, genetic structure and organiszation, expression analysis and pathway regulation, overview; Drosophila melanogaster [Kwon 2006]
- gene LPIN2 is located on chromosome 18p11; Homo sapiens [Reue 2008]
- gene Lpp1, stable overexpression of wild-type and mutant LPP1 enzymes in Rat2 fibroblasts using a retroviral vector and puromycin selection; Mus musculus [Pilquil 2006]
- gene PAH1, expression in Escherichia coli; Saccharomyces cerevisiae [Carman 2009a]
- gene PAH1, overexpression of His-tagged wild-type and mutant isozyme PAH1 in Escherichia coli strain BL21(DE3), co-expression with human lipin, subcloning in Escherichia coli strain DH5alpha; Saccharomyces cerevisiae [Han 2006]
- genes Lpin1, Lpin2, and Lpin3, expression analysis reveals distinct gene regulation in the hepatocytes; Mus musculus, Rattus norvegicus [Reue 2008]
- genes VuPAPalpha and VuPAPbeta, DNA and amino acid sequence determination and analysis, phylogenetic tree, expression of VuPAPalpha in Escherichia coli; Vigna unguiculata [Franca 2008]
- genomic library screening, DNA and amino acid sequence determination and analysis, phylogenetic tree, expression of His6-tagged PAP2L2 in Escherichia coli; Parageobacillus toebii [Zhang 2008a]
- HA-tagged forms of wild-type and mutant lipin proteins overexpressed in HEK-293 cells. Expression of HA-lipin in 3T3-L1 adipocytes by adenoviral mediated gene transfer; Mus musculus [Harris 2007]
- HEK293 cells or 3T3-L1 adipocytes transfected with wild-type or mutant lipin-1alpha lacking the serine-rich domain; Mus musculus [Peterfy 2010]
- isozyme LPPbeta, DNA and amino acid sequence determination and analysis, LPP subfamily phylogenetic tree; Arabidopsis thaliana [Nakamura 2007]
- isozyme LPPepsilon1, DNA and amino acid sequence determination and analysis, LPP subfamily phylogenetic tree, functional complementation of a PAP-deficient yeast DELTAdpp1DELTAlpp1DELTApah1 by the plastidic LPP, phenotype rescue in vivo and in vitro, overview, expression of the isozyme in transgenic Arabidopsis thaliana plants using Agrobacterium tumefaciens-mediated transformation; Arabidopsis thaliana [Nakamura 2007]
- isozyme LPPepsilon2, DNA and amino acid sequence determination and analysis, LPP subfamily phylogenetic tree, functional complementation of a PAP-deficient yeast DELTAdpp1DELTAlpp1DELTApah1 by the plastidic LPP, phenotype rescue in vivo and in vitro, overview, expression of the isozyme in transgenic ARabidopsis thaliana plants using Agrobacterium tumefaciens-mediated transformation; Arabidopsis thaliana [Nakamura 2007]
- isozyme LPPgamma, DNA and amino acid sequence determination and analysis, LPP subfamily phylogenetic tree, functional complementation of a PAP-deficient yeast DELTAdpp1DELTAlpp1DELTApah1 by the plastidic LPP, phenotype rescue in vivo and in vitro, overview, expression of isozyme LPPgamma in transgenic Arabidopsis thaliana plants using Agrobacterium tumefaciens-mediated transformation; Arabidopsis thaliana [Nakamura 2007]
- isozymes LPPdelta, DNA and amino acid sequence determination and analysis, LPP subfamily phylogenetic tree; Arabidopsis thaliana [Nakamura 2007]
- lipin-1 adenovirus overexpression; Mus musculus [Reue 2009]
- lpin-1 coding sequences (with introns) and 3' UTR sequences amplified and recombined into pDONR P1P3. Final product pAG-107 reacted with pCR319 (contains the unc-119(+) gene for transformation rescue of unc-119(ed3) mutants) and pAG-108 (including the lpin-1 promoter) to produce pAG-126; Caenorhabditis elegans [Golden 2009]
- LPIN1 reporter plasmid transiently transfected into Hep-G2 cells; Homo sapiens [Ishimoto 2009]
- LPP1 and LPR1 expressed in Sf9 cells using a baculovirus vector. Recombinant LPR1 and mutants incorporating a C-terminal EGFP tag expressed in HeLa and COS7 cells. Overexpression of EGFP-LPR1 in SK-OV-3 cells; Homo sapiens [Sigal 2007]
- LPP1 wild-type or mutants inserted into vector pcDNA3.1 with a C-terminal Myc epitope tag or FLAG epitope tag. HEK-293 cells transfected with plasmid construct encoding catalytically deficient Myc-tagged R127K LPP1 and/or FLAG-tagged H223L LPP1 and/or FLAG-tagged and/or Myc-tagged wild-type; Cavia porcellus [Long 2008]
- LPP1, LPP2 and LPP3; Homo sapiens [Pyne 2009]
- LPP2 and LPP3 inserted into vector pcDNA3.1 with a C-terminal Myc epitope tag or FLAG epitope tag and transiently transfected into HEK-293 cells; Homo sapiens [Long 2008]
- NIH3T3 cells stably expressing LPP1-CFP or LPP3-CFP. MDCK cells stably expressing LPP1-GFP and LPP3-GFP. COS-7 and PC-12 cells transiently expressing LPP1; Homo sapiens [Kai 2006]
- overexpression in HEK-293 cells; Mus musculus [Long 2006]
- overexpression in Sf-9 insect cells; Saccharomyces cerevisiae [Furneisen 2000]
- overexpression in Spodoptera frugiperda Sf9 cells using the baculovirus expression system, and in Saccharomyces cerevisiae using multicopy plasmids; Saccharomyces cerevisiae [Carman 2007]
- overexpression of isozyme LPP1 in Rat2 fibroblasts; Rattus norvegicus [Pyne 2005]
- overexpression of LPP-3 in HEK293 cells and in Xenopus laevis dorsal blastomeres of embryos causing a mild ventralizing effect; Homo sapiens [Brindley 2004]
- overexpression of LPP3 and LPP2 in HEK-293 cells, LPP2 and LPP3 are constitutively co-localized with sphingosine kinase 1, SK1, in cytoplasmic vesicles in HEK-293 cells, LPP2, not LPP3, prevents SK1 from being recruited to the perinuclear space upon induction of phospholipase D1; Homo sapiens [Long 2005]
- overexpression of LPPs in HEK293 cells, expression of LPP3 in Drosophila melanogaster cells S2; Homo sapiens [Pyne 2004]
- Pah1p/Smp2p; Saccharomyces cerevisiae [Siniossoglou 2009]
- rat2 fibroblasts infected with adenoviral vectors containing LPP1-myc or LPP1(R217K)-myc. Rat2 fibroblasts stably overexpressing LPP1; Rattus norvegicus [Pilquil 2006]
- rat2 fibroblasts transduced and overexpressed with LPP1 and mLPP1-GFP; Mus musculus [Morris 2006]
- rat2 fibroblasts transduced and overexpressed with LPP2, LPP2-GFP and mutant LPP2(R214K)-GFP; Homo sapiens [Morris 2006]
- rat2 fibroblasts transduced and overexpressed with LPP3-GFP or myc-LPP3; Rattus norvegicus [Morris 2006]
- separate overexpression of isozymes LPP1, LPP2, or LPP3 in HEK-293 cells reducing lysophosphatidic acid-stimulated p42/p44 MAPK activation; Homo sapiens [Pyne 2005]
- subcloning and expression of wild-type and mutant enzymes in Escherichia coli strains DH5alpha and BL21(DE3); Saccharomyces cerevisiae [Han 2007]
- transcript PAP2d_v1, cDNA library construction, DNA and amino acid sequence determination and analysis, genomic localization of the two splicing variants, expression patterns, expression in Escherichia coli strain DH5alpha; Homo sapiens [Sun 2005]
- transcript PAP2d_v2, cDNA library construction, DNA and amino acid sequence determination and analysis, genomic localization of the two splicing variants, expression patterns, expression in Escherichia coli strain DH5alpha; Homo sapiens [Sun 2005]
- transient and stable overexpression in HEK-293 cells, baculovirus vectors for recombinant expression of LPPs in cultured Sf9 cells; Homo sapiens [McDermott 2006]
- transient expression of lipin-1 in McA-RH7777 cells specifically influences the rate of incorporation of methionine into apolipoprotein B100, and stimulates its synthesis and secretion, overview; Rattus norvegicus [Bou Khalil 2009]
- V5 epitope-tagged lipin-1 and lipin-2 expression plasmids, transiently transfected into Hepa 16 cells. Wild-type lipin-1A and lipin-2 and mutants lipin-1A-S724L and lipin-2-S731L expressed in HEK-293 cells; Mus musculus [Donkor 2009]
- V5-tagged lipin-1alpha, lipin-1beta, lipin-2 and lipin-3 expression vectors. HEK-293A cells transfected with plasmids expressing V5-tagged proteins. HeLa cells transfected with expression plasmids for V5-lipin-1beta and CFP-SUMO-1 or their mutants. SH-SY5Y cells stably expressing pcDNA3, lipin-1alpha-V5 or lipin-1alpha-K566R/K596R-V5. Cerebrocortical neurons from embryonic day 17 rat embryos transfected either with V5-tagged lipin-1alpha or lipin-1beta, or with the corresponding double sumoylation site mutants; Mus musculus [Liu 2009]
- wild-type and mutant LPP1, LPP2, and LPP3 cDNAs subcloned into the pLNCX2 retroviral vector directly downstream of the human cytomegalovirus immediate-early promoter. Constructs transfected inot human dermal microvascular endothelial cells. HA-tagged wild-type LPP3 (pLNCX2-HA-WT-hLPP3) stably transfected into HEK-293 cells; Homo sapiens [Humtsoe 2010]
- wild-type transfected inot human dermal microvascular endothelial cells; Mus musculus [Humtsoe 2010]

Purification:
- 45-kDA, 91-kDA, and 104-kDa enzyme forms to homogeneity from membranes by sodium cholate solubilization of total membranes and subsequent anion exchange, affinity and hydroxylapatite chromatography followed by another step of anion exchange chromatgrphy and gel filtration, cytosolic enzyme form to homogeneity by ammonium sulfate and polyethylene glycol fractionation, steps followed by anion exchange chromatography, gel filtration, and adsorption chromatography; Saccharomyces cerevisiae [Carman 1997]
- 45000 Da enzyme form and 104000 Da enzyme form; Saccharomyces cerevisiae [Morlock 1991]
- a cationic and an anionic enzyme form; Rattus norvegicus [Waggoner 1995]
- chloroplast preparation from native and transgenic plants; Arabidopsis thaliana [Nakamura 2007]
- from liver; Rattus norvegicus [Pyne 2004]
- Ni-NTA column chromatography; Tetrahymena thermophila [Pillai 2017]
- partial; Saccharomyces cerevisiae, Rattus norvegicus, Spinacia oleracea, Momordica charantia [Hosaka 1984, Butterwith 1984, Carman 1997, Hosaka 1975, Malherbe 1995, Elabbadi 2002, Cao 2014]
- preparation of vacuoles; Saccharomyces cerevisiae [Han 2004]
- PtA fusion affinity purification; Saccharomyces cerevisiae [Karanasios 2010]
- recombinant His-tagged lipin from Escherichia coli strain BL21(DE3) by nickel affinity chromatography; Homo sapiens [Han 2006]
- recombinant His-tagged wild-type and mutant isozyme PAH1 from Escherichia coli strain BL21(DE3) by nickel affinity chromatography; Saccharomyces cerevisiae [Han 2006]
- recombinant His6-tagged PAP2L2 18.4fold from Escherichia coli by solubilization using 0.3% v/v Triton X-100, and nickel affinity chromatography; Parageobacillus toebii [Zhang 2008a]
- recombinant LPP1 from Drosophila melanogaster cells S2 by immunoaffinity; Mus musculus [Pyne 2004]
- recombinant LPP3 from Drosophila melanogaster cells S2 by immunoaffinity; Homo sapiens [Pyne 2004]
- to homogeneity; Saccharomyces cerevisiae [Havriluk 2008]
- two forms of PAP2: PAP2A and PAP2B; Rattus norvegicus [Fleming 1995]
- V5-tagged proteins immunopurified; Mus musculus [Liu 2009]

References:
[Hosaka 1984] Hosaka, K.; Yamashita, S. Partial purification and properties of phosphatidate phosphatase in Saccharomyces cerevisiae (1984), Biochim. Biophys. Acta, 796, 102-109.
[Butterwith 1984] Butterwith, S.C.; Hopewell, R.; Brindley, D.N. Partial purification and characterization of the soluble phosphatidate phosphohydrolase of rat liver (1984), Biochem. J., 220, 825-833.
[Casola 1979] Casola, P.G.; Possmayer, F. Pulmonary phosphatidic acid phosphatase. Properties of membrane-bound phosphatidate-dependent phosphatidic acid phosphatase in rat lung (1979), Biochim. Biophys. Acta, 574, 212-225.
[Carman 1997] Carman, G.M. Phosphatidate phosphatases and diacylglycerol pyrophosphate phosphatases in Saccharomyces cerevisiae and Escherichia coli (1997), Biochim. Biophys. Acta, 1348, 45-55.
[Hosaka 1975] Hosaka, K.; Yamashita, S.; Numa, S. Partial purification, properties, and subcellular distribution of rat liver phosphatidate phosphatase (1975), J. Biochem., 77, 501-509.
[Roberts 1998] Roberts, R.; Sciorra, V.A.; Morris, A.J. Human type 2 phosphatidic acid phosphohydrolases. Substrate specificity of the type 2a, 2b, and 2c enzymes and cell surface activity of the 2a isoform (1998), J. Biol. Chem., 273, 22059-22067.
[Kai 1997] Kai, M.; Wada, I.; Imai, S.; Sakane, F.; Kanoh, H. Cloning and characterization of two human isozymes of Mg2+-independent phosphatidic acid phosphatase (1997), J. Biol. Chem., 272, 24572-24578.
[Waggoner 1995] Waggoner, D.W.; Martin, A.; Dewald, J.; Gomez-Munoz, A.; Brindley, D.N. Purification and characterization of a novel plasma membrane phosphatidate phosphohydrolase from rat liver (1995), J. Biol. Chem., 270, 19422-19429.
[Morlock 1991] Morlock, K.R.; McLaughlin, J.J.; Lin, Y.P.; Carman, G.M. Phosphatidate phosphatase from Saccharomyces cerevisiae. Isolation of 45- and 104-kDa forms of the enzyme that are differentially regulated by inositol (1991), J. Biol. Chem., 266, 3586-3593.
[Fleming 1995] Fleming, I.N.; Yeaman, S.J. Purification and characterization of N-ethylmaleimide-insensitive phosphatidic acid phosphohydrolase (PAP2) from rat liver (1995), Biochem. J., 308, 983-989.
[Malherbe 1995] Malherbe, A.; Block, M.A.; Douce, R.; Joyard, J. Solubilization and biochemical properties of phosphatidate phosphatase from spinach chloroplast envelope membranes (1995), Plant Physiol. Biochem., 33, 149-161.
[Zhang 2000] Zhang, Q.X.; Pilquil, C.S.; Dewald, J.; Berthiaume, L.G.; Brindley, D.N. Identification of structurally important domains of lipid phosphate phosphatase-1: implications for its sites of action (2000), Biochem. J., 345, 181-184.
[Furneisen 2000] Furneisen, J.M.; Carman, G.M. Enzymological properties of the LPP1-encoded lipid phosphatase from Saccharomyces cerevisiae (2000), Biochim. Biophys. Acta, 1484, 71-82.
[Ishikawa 2000] Ishikawa, T.; Kai, M.; Wada, I.; Kanoh, H. Cell surface activities of the human type 2b phosphatidic acid phosphatase (2000), J. Biochem., 127, 645-651.
[Elabbadi 2002] Elabbadi, N.; Day, C.P.; Virden, R.; Yeaman, S.J. Regulation of phosphatidic acid phosphohydrolase 1 by fatty acids (2002), Lipids, 37, 69-73.
[Long 2005] Long, J.; Darroch, P.; Wan, K.F.; Kong, K.C.; Ktistakis, N.; Pyne, N.J.; Pyne, S. Regulation of cell survival by lipid phosphate phosphatases involves the modulation of intracellular phosphatidic acid and sphingosine 1-phosphate pools (2005), Biochem. J., 391, 25-32.
[Long 2006] Long, J.S.; Yokoyama, K.; Tigyi, G.; Pyne, N.J.; Pyne, S. Lipid phosphate phosphatase-1 regulates lysophosphatidic acid- and platelet-derived-growth-factor-induced cell migration (2006), Biochem. J., 394, 495-500.
[Pyne 2005] Pyne, S.; Long, J.S.; Ktistakis, N.T.; Pyne, N.J. Lipid phosphate phosphatases and lipid phosphate signalling (2005), Biochem. Soc. Trans., 33, 1370-1374.
[Yue 2004] Yue, J.; Yokoyama, K.; Balazs, L.; Baker, D.L.; Smalley, D.; Pilquil, C.; Brindley, D.N.; Tigyi, G. Mice with transgenic overexpression of lipid phosphate phosphatase-1 display multiple organotypic deficits without alteration in circulating lysophosphatidate level (2004), Cell. Signal., 16, 385-399.
[Han 2006] Han, G.S.; Wu, W.I.; Carman, G.M. The Saccharomyces cerevisiae lipin homologue is a Mg2+-dependent phosphatidate phosphatase enzyme (2006), J. Biol. Chem., 281, 9210-9218.
[Brindley 2004] Brindley, D.N. Lipid phosphate phosphatases and related proteins: signaling functions in development, cell division, and cancer (2004), J. Cell. Biochem., 92, 900-912.
[Sun 2005] Sun, L.; Gu, S.; Sun, Y.; Zheng, D.; Wu, Q.; Li, X.; Dai, J.; Ji, C.; Xie, Y.; Mao, Y. Cloning and characterization of a novel human phosphatidic acid phosphatase type 2, PAP2d, with two different transcripts PAP2d_v1 and PAP2d_v2 (2005), Mol. Cell. Biochem., 272, 91-96.
[Pyne 2004] Pyne, S.; Kong, K.C.; Darroch, P.I. Lysophosphatidic acid and sphingosine 1-phosphate biology: the role of lipid phosphate phosphatases (2004), Semin. Cell Dev. Biol., 15, 491-501.
[Ishida 2007] Ishida, T.; Iwai, A.; Hijikata, M.; Shimotohno, K. The expression of phosphatidic acid phosphatase 2a, which hydrolyzes lipids to generate diacylglycerol, is regulated by p73, a member of the p53 family (2007), Biochem. Biophys. Res. Commun., 353, 74-79.
[Kwon 2006] Kwon, Y.; Montell, C. Dependence on the Lazaro phosphatidic acid phosphatase for the maximum light response (2006), Curr. Biol., 16, 723-729.
[Mechtcheriakova 2007] Mechtcheriakova, D.; Wlachos, A.; Sobanov, J.; Bornancin, F.; Zlabinger, G.; Baumruker, T.; Billich, A. FTY720-phosphate is dephosphorylated by lipid phosphate phosphatase 3 (2007), FEBS Lett., 581, 3063-3068.
[Takeuchi 2007] Takeuchi, M.; Harigai, M.; Momohara, S.; Ball, E.; Abe, J.; Furuichi, K.; Kamatani, N. Cloning and characterization of DPPL1 and DPPL2, representatives of a novel type of mammalian phosphatidate phosphatase (2007), Gene, 399, 174-180.
[Kai 2006] Kai, M.; Sakane, F.; Jia, Y.; Imai, S.; Yasuda, S.; Kanoh, H. Lipid phosphate phosphatases 1 and 3 are localized in distinct lipid rafts (2006), J. Biochem., 140, 677-686.
[Han 2004] Han, G.S.; Johnston, C.N.; Carman, G.M. Vacuole membrane topography of the DPP1-encoded diacylglycerol pyrophosphate phosphatase catalytic site from Saccharomyces cerevisiae (2004), J. Biol. Chem., 279, 5338-5345.
[Grkovich 2006] Grkovich, A.; Johnson, C.A.; Buczynski, M.W.; Dennis, E.A. Lipopolysaccharide-induced cyclooxygenase-2 expression in human U937 macrophages is phosphatidic acid phosphohydrolase-1-dependent (2006), J. Biol. Chem., 281, 32978-32987.
[Pilquil 2006] Pilquil, C.; Dewald, J.; Cherney, A.; Gorshkova, I.; Tigyi, G.; English, D.; Natarajan, V.; Brindley, D.N. Lipid phosphate phosphatase-1 regulates lysophosphatidate-induced fibroblast migration by controlling phospholipase D2-dependent phosphatidate generation (2006), J. Biol. Chem., 281, 38418-38429.
[Morris 2006] Morris, K.E.; Schang, L.M.; Brindley, D.N. Lipid phosphate phosphatase-2 activity regulates S-phase entry of the cell cycle in Rat2 fibroblasts (2006), J. Biol. Chem., 281, 9297-9306.
[Harris 2007] Harris, T.E.; Huffman, T.A.; Chi, A.; Shabanowitz, J.; Hunt, D.F.; Kumar, A.; Lawrence, J.C. Insulin controls subcellular localization and multisite phosphorylation of the phosphatidic acid phosphatase, lipin 1 (2007), J. Biol. Chem., 282, 277-286.
[Nakamura 2007] Nakamura, Y.; Tsuchiya, M.; Ohta, H. Plastidic phosphatidic acid phosphatases identified in a distinct subfamily of lipid phosphate phosphatases with prokaryotic origin (2007), J. Biol. Chem., 282, 29013-29021.
[Donkor 2007] Donkor, J.; Sariahmetoglu, M.; Dewald, J.; Brindley, D.N.; Reue, K. Three mammalian lipins act as phosphatidate phosphatases with distinct tissue expression patterns (2007), J. Biol. Chem., 282, 3450-3457.
[Han 2007] Han, G.S.; Siniossoglou, S.; Carman, G.M. The cellular functions of the yeast lipin homolog PAH1p are dependent on its phosphatidate phosphatase activity (2007), J. Biol. Chem., 282, 37026-37035.
[Sigal 2007] Sigal, Y.J.; Quintero, O.A.; Cheney, R.E.; Morris, A.J. Cdc42 and ARP2/3-independent regulation of filopodia by an integral membrane lipid-phosphatase-related protein (2007), J. Cell Sci., 120, 340-352.
[McDermott 2006] McDermott, M.I.; Sigal, Y.J.; Crump, J.S.; Morris, A.J. Enzymatic analysis of lipid phosphate phosphatases (2006), Methods, 39, 169-179.
[Carman 2007] Carman, G.M.; Wu, W.I. Lipid phosphate phosphatases from Saccharomyces cerevisiae (2007), Methods Enzymol., 434, 305-315.
[Long 2008] Long, J.S.; Pyne, N.J.; Pyne, S. Lipid phosphate phosphatases form homo- and hetero-oligomers: catalytic competency, subcellular distribution and function (2008), Biochem. J., 411, 371-377.
[Theofilopoulos 2008] Theofilopoulos, S.; Lykidis, A.; Leondaritis, G.; Mangoura, D. Novel function of the human presqualene diphosphate phosphatase as a type II phosphatidate phosphatase in phosphatidylcholine and triacylglyceride biosynthesis pathways (2008), Biochim. Biophys. Acta, 1781, 731-742.
[Zhang 2008a] Zhang, Y.; Yang, Z.; Huang, X.; Peng, J.; Fei, X.; Gu, S.; Xie, Y.; Ji, C.; Mao, Y. Cloning, expression, and characterization of a thermostable PAP2L2, a new member of the type-2 phosphatidic acid phosphatase family from Geobacillus toebii T-85 (2008), Biosci. Biotechnol. Biochem., 72, 3134-3141.
[Grimsey 2008] Grimsey, N.; Han, G.S.; OHara, L.; Rochford, J.J.; Carman, G.M.; Siniossoglou, S. Temporal and spatial regulation of the phosphatidate phosphatases lipin 1 and 2 (2008), J. Biol. Chem., 283, 29166-29174.
[Carman 2009a] Carman, G.M.; Han, G. Phosphatidic acid phosphatase, a key enzyme in the regulation of lipid synthesis (2009), J. Biol. Chem., 284, 2593-2597.
[Gropler 2009] Gropler, M.C.; Harris, T.E.; Hall, A.M.; Wolins, N.E.; Gross, R.W.; Han, X.; Chen, Z.; Finck, B.N. Lipin 2 is a liver-enriched phosphatidate phosphohydrolase enzyme that is dynamically regulated by fasting and obesity in mice (2009), J. Biol. Chem., 284, 6763-6772.
[Reue 2008] Reue, K.; Brindley, D.N. Thematic Review Series: Glycerolipids. Multiple roles for lipins/phosphatidate phosphatase enzymes in lipid metabolism (2008), J. Lipid Res., 49, 2493-2503.
[Bou Khalil 2009] Bou Khalil, M.; Sundaram, M.; Zhang, H.Y.; Links, P.H.; Raven, J.F.; Manmontri, B.; Sariahmetoglu, M.; Tran, K.; Reue, K.; Brindley, D.N.; Yao, Z. The level and compartmentalization of phosphatidate phosphatase-1 (lipin-1) control the assembly and secretion of hepatic VLDL (2009), J. Lipid Res., 50, 47-58.
[Franca 2008] Franca, M.G.; Matos, A.R.; Darcy-Lameta, A.; Passaquet, C.; Lichtle, C.; Zuily-Fodil, Y.; Pham-Thi, A.T. Cloning and characterization of drought-stimulated phosphatidic acid phosphatase genes from Vigna unguiculata (2008), Plant Physiol. Biochem., 46, 1093-1100.
[Havriluk 2008] Havriluk, T.; Lozy, F.; Siniossoglou, S.; Carman, G. Colorimetric determination of pure Mg2+-dependent phosphatidate phosphatase activity (2008), Anal. Biochem., 373, 392-394.
[Higashida 2008] Higashida, K.; Higuchi, M.; Terada, S. Potential role of lipin-1 in exercise-induced mitochondrial biogenesis (2008), Biochem. Biophys. Res. Commun., 374, 587-591.
[Pyne 2009] Pyne, S.; Lee, S.C.; Long, J.; Pyne, N.J. Role of sphingosine kinases and lipid phosphate phosphatases in regulating spatial sphingosine 1-phosphate signalling in health and disease (2009), Cell. Signal., 21, 14-21.
[Koh 2008] Koh, Y.K.; Lee, M.Y.; Kim, J.W.; Kim, M.; Moon, J.S.; Lee, Y.J.; Ahn, Y.H.; Kim, K.S. Lipin1 is a key factor for the maturation and maintenance of adipocytes in the regulatory network with CCAAT/enhancer-binding protein alpha and peroxisome proliferator-activated receptor gamma 2 (2008), J. Biol. Chem., 283, 34896-34906.
[Ishimoto 2009] Ishimoto, K.; Nakamura, H.; Tachibana, K.; Yamasaki, D.; Ota, A.; Hirano, K.; Tanaka, T.; Hamakubo, T.; Sakai, J.; Kodama, T.; Doi, T. Sterol-mediated regulation of human lipin 1 gene expression in hepatoblastoma cells (2009), J. Biol. Chem., 284, 22195-22205.
[Donkor 2009] Donkor, J.; Zhang, P.; Wong, S.; OLoughlin, L.; Dewald, J.; Kok, B.P.; Brindley, D.N.; Reue, K. A conserved serine residue is required for the phosphatidate phosphatase activity but not the transcriptional coactivator functions of lipin-1 and lipin-2 (2009), J. Biol. Chem., 284, 29968-29978.
[Han 2010] Han, G.S.; Carman, G.M. Characterization of the human LPIN1-encoded phosphatidate phosphatase isoforms (2010), J. Biol. Chem., 285, 14628-14638.
[Peterfy 2010] Peterfy, M.; Harris, T.E.; Fujita, N.; Reue, K. Insulin-stimulated interaction with 14-3-3 promotes cytoplasmic localization of lipin-1 in adipocytes (2010), J. Biol. Chem., 285, 3857-3864.
[Golden 2009] Golden, A.; Liu, J.; Cohen-Fix, O. Inactivation of the C. elegans lipin homolog leads to ER disorganization and to defects in the breakdown and reassembly of the nuclear envelope (2009), J. Cell Sci., 122, 1970-1978.
[Reue 2009] Reue, K.; Dwyer, J.R. Lipin proteins and metabolic homeostasis (2009), J. Lipid Res., 50 Suppl, S109-S114.
[Wang 2010] Wang, Q.; Ji, C.; Huang, J.; Yang, F.; Zhang, H.; Liu, L.; Yin, J. The mRNA of lipin1 and its isoforms are differently expressed in the longissimus dorsi muscle of obese and lean pigs (2010), Mol. Biol. Rep., 38, 319-325.
[Humtsoe 2010] Humtsoe, J.O.; Liu, M.; Malik, A.B.; Wary, K.K. Lipid phosphate phosphatase 3 stabilization of beta-catenin induces endothelial cell migration and formation of branching point structures (2010), Mol. Cell. Biol., 30, 1593-1606.
[Kim 2010] Kim, H.B.; Kumar, A.; Wang, L.; Liu, G.H.; Keller, S.R.; Lawrence, J.C.; Finck, B.N.; Harris, T.E. Lipin 1 represses NFATc4 transcriptional activity in adipocytes to inhibit secretion of inflammatory factors (2010), Mol. Cell. Biol., 30, 3126-3139.
[Liu 2009] Liu, G.H.; Gerace, L. Sumoylation regulates nuclear localization of lipin-1alpha in neuronal cells (2009), PLoS ONE, 4, e7031.
[Nakamura 2009] Nakamura, Y.; Koizumi, R.; Shui, G.; Shimojima, M.; Wenk, M.R.; Ito, T.; Ohta, H. Arabidopsis lipins mediate eukaryotic pathway of lipid metabolism and cope critically with phosphate starvation (2009), Proc. Natl. Acad. Sci. USA, 106, 20978-20983.
[Siniossoglou 2009] Siniossoglou, S. Lipins, lipids and nuclear envelope structure (2009), Traffic, 10, 1181-1187.
[Karanasios 2010] Karanasios, E.; Han, G.S.; Xu, Z.; Carman, G.M.; Siniossoglou, S. A phosphorylation-regulated amphipathic helix controls the membrane translocation and function of the yeast phosphatidate phosphatase (2010), Proc. Natl. Acad. Sci. USA, 107, 17539-17544.
[Hernandez 2015] Hernandez, M.A.; Comba, S.; Arabolaza, A.; Gramajo, H.; Alvarez, H.M. Overexpression of a phosphatidic acid phosphatase type 2 leads to an increase in triacylglycerol production in oleaginous Rhodococcus strains (2015), Appl. Microbiol. Biotechnol., 99, 2191-2207.
[Kok 2014] Kok, B.P.; Skene-Arnold, T.D.; Ling, J.; Benesch, M.G.; Dewald, J.; Harris, T.E.; Holmes, C.F.; Brindley, D.N. Conserved residues in the N terminus of lipin-1 are required for binding to protein phosphatase-1c, nuclear translocation, and phosphatidate phosphatase activity (2014), J. Biol. Chem., 289, 10876-10886.
[Comba 2013] Comba, S.; Menendez-Bravo, S.; Arabolaza, A.; Gramajo, H. Identification and physiological characterization of phosphatidic acid phosphatase enzymes involved in triacylglycerol biosynthesis in Streptomyces coelicolor (2013), Microb. Cell Fact., 12, 0009.
[Cao 2014] Cao, H.; Sethumadhavan, K.; Grimm, C.C.; Ullah, A.H. Characterization of a soluble phosphatidic acid phosphatase in bitter melon (Momordica charantia) (2014), PLoS ONE, 9, e106403.
[Pillai 2017] Pillai, A.N.; Shukla, S.; Gautam, S.; Rahaman, A. Small phosphatidate phosphatase (TtPAH2) of Tetrahymena complements respiratory function and not membrane biogenesis function of yeast PAH1 (2017), J. Biosci., 42, 613-621 .
[Guo 2015] Guo, A.; Cai, J.; Luo, X.; Zhang, S.; Hou, J.; Li, H.; Cai, X. Cloning and characterization of three Eimeria tenella lipid phosphate phosphatases (2015), PLoS ONE, 10, e122736 .